cytochrome c oxidase subunit 7a
KEGG ortholog K02270
Symbol: COX7A

## Pathways
- Oxidative phosphorylation (map00190)
- Metabolic pathways (map01100)
- Cardiac muscle contraction (map04260)
- Thermogenesis (map04714)
- Non-alcoholic fatty liver disease (map04932)
- Alzheimer disease (map05010)
- Parkinson disease (map05012)
- Amyotrophic lateral sclerosis (map05014)
- Huntington disease (map05016)
- Prion disease (map05020)
- Pathways of neurodegeneration - multiple diseases (map05022)
- Chemical carcinogenesis - reactive oxygen species (map05208)
- Diabetic cardiomyopathy (map05415)

## Modules
- Cytochrome c oxidase (M00154)

## Genes in model organisms
- Homo sapiens (human): COX7A1, COX7A2, COX7A2L
- Mus musculus (house mouse): Cox7a1, Cox7a2, Cox7a2l
- Drosophila melanogaster (fruit fly): COX7AL, COX7A
- Rattus norvegicus (rat): Cox7a2, Cox7a2l, Cox7a1, Cox7a2-ps2
- Danio rerio (zebrafish): cox7a2b, cox7a2l, cox7a2a, cox7a1

## Cross-references
- TC: 3.D.4.11

## References
- Arnaudo E et al. Tissue-specific expression and chromosome assignment of genes specifying two isoforms of subunit VIIa of human cytochrome c oxidase. Gene 119:299-305 (1992) PMID:1327965
